microRNA: mmu-miR-434-5p
Species: Mus musculus
Database: miRTarBase
Content: experimentally tested microRNA to target interactions; genes are those of the organism named

Weak evidence from  brain, PMID 15854907 (1):
- Rtl1 (retrotransposon Gaglike 1)
